pglyp_BS (cpd29686) in ModelSEED biochemistry

BiGG pgp_SC

Formed in:
- Glycerol-3-phosphate + cdpdag_BS <=> CMP + pglyp_BS (rxn30183)
Consumed in:
- H2O + pglyp_BS <=> Phosphate + H+ + Phosphatidylglycerol (rxn30211)